Relations of Homo sapiens LINC01176 in Comparative Toxicogenomics Database, through Pathway Commons

LINC01176 is affected by S-(1,2-dichlorovinyl)-L-cysteine [PMID 35811015]; gold molecular entity [PMID 34973136]; lipopolysaccharide [PMID 35811015]; rotenone [PMID 29955902]; sodium arsenite [PMID 34032870].